Complex: SNW1-VDR complex
Species: Homo sapiens
Database: CORUM
Description: Formation of the SNW1-VDR complex is enhanced by the ligand vitamin D3.
Functions: nucleus; positive regulation of DNA-templated transcription; cellular response to vitamin D
Drugs: Using (VDRE)-TK-GH reporter gene experiments in COS-7 cells, it was shown that calcitriol increases the activity of the SNW1-VDR complex (PMID: 9632709).
Cell line: Sf9 cells
Purification: two hybrid; far western blotting; gst pull down
Reference: PMID 9632709

Subunits (2):
- SNW1 (SNW domain containing 1): SNW domain-containing protein 1
- VDR (vitamin D receptor): Vitamin D3 receptor
